# ERG24, delta(14)-sterol reductase (Saccharomyces cerevisiae S288c)

Lipid-related gene in the LIPID MAPS Proteome Database (LMP007255). Gene ID 855441. UniProt P32462.

Synonyms: -
EC Number: 1.3.1.70
Catalytic Activity: 4,4-dimethyl-5-alpha-cholesta-8,24-dien-3- beta-ol + NADP(+) = 4,4-dimethyl-5-alpha-cholesta-8,14,24-trien-3- beta-ol + NADPH.
Enzyme Regulation: Inhibited by the morpholine antifungal drug fenpropimorph.
Function: Reduces the C14=C15 double bond of 4,4-dimethyl- cholesta-8,14,24-trienol to produce 4,4-dimethyl-cholesta-8,24- dienol.
Pathway: Steroid biosynthesis; zymosterol biosynthesis; zymosterol from lanosterol: step 2/6.
Similarity: Belongs to the ERG4/ERG24 family
Similarity: Belongs to the ERG4/ERG24 family. {ECO:0000305}.
Subcellular Location: Membrane; Multi-pass membrane protein.
KEGG pathways: Biosynthesis of secondary metabolites; Metabolic pathways; Steroid biosynthesis
BioCyc pathways: superpathway of ergosterol biosynthesis; superpathway of ergosterol biosynthesis I; zymosterol biosynthesis
Reactome pathways: Activation of gene expression by SREBF (SREBP); Cholesterol biosynthesis; Metabolism; Metabolism of lipids and lipoproteins; Regulation of cholesterol biosynthesis by SREBP (SREBF)
GO function: delta14-sterol reductase activity (IDA)
GO process: ergosterol biosynthetic process (IMP)
GO component: integral component of membrane (IEA)
Domains: Ergosterol biosynthesis ERG4/ERG24; Sterol reductase, conserved site